ASTN2
Type: protein
Organism: Homo sapiens
Identifier: O75129
Protein name: Astrotactin-2

Targets:
ASTN2 up-regulates Neuron_migration (phenotype) (indirect). PMID 28506896
ASTN2 down-regulates the quantity of ASTN1 by binding. PMID 20573900